# (Fuc)1 (GalNAc)1 (LRha)1 (*)2
KEGG glycan G11491

Properties
  Composition: (Fuc)1 (GalNAc)1 (LRha)1 (*)2

Cross-references
  GlyTouCan: G34479NH
  JCGGDB: JCGG-STR017418

References
  Kaplan JB et al. Structural and genetic analyses of O polysaccharide from Actinobacillus actinomycetemcomitans serotype f. Infect Immun 69:5375-84 (2001) PMID:11500407
